Organism: Homo sapiens

Regulation collected from pathway and interaction resources:
BIRC6+RPS27A complex activates [this gene product] [SIGNOR; PMID 34199813]
BIRC6+UBA52 complex activates [this gene product] [SIGNOR; PMID 34199813]
BIRC6+UBB complex activates [this gene product] [SIGNOR; PMID 34199813]
BIRC6+UBC complex activates [this gene product] [SIGNOR; PMID 34199813]
RPS27A+UBE2A complex activates [this gene product] [SIGNOR; PMID 34199813]
RPS27A+UBE2B complex activates [this gene product] [SIGNOR; PMID 34199813]
RPS27A+UBE2C complex activates [this gene product] [SIGNOR; PMID 34199813]
RPS27A+UBE2D1 complex activates [this gene product] [SIGNOR; PMID 34199813]
RPS27A+UBE2D2 complex activates [this gene product] [SIGNOR; PMID 34199813]
RPS27A+UBE2D3 complex activates [this gene product] [SIGNOR; PMID 34199813]
RPS27A+UBE2D4 complex activates [this gene product] [SIGNOR; PMID 34199813]
RPS27A+UBE2E1 complex activates [this gene product] [SIGNOR; PMID 34199813]
RPS27A+UBE2E2 complex activates [this gene product] [SIGNOR; PMID 34199813]
RPS27A+UBE2E3 complex activates [this gene product] [SIGNOR; PMID 34199813]
RPS27A+UBE2G1 complex activates [this gene product] [SIGNOR; PMID 34199813]
RPS27A+UBE2G2 complex activates [this gene product] [SIGNOR; PMID 34199813]
RPS27A+UBE2H complex activates [this gene product] [SIGNOR; PMID 34199813]
RPS27A+UBE2I complex activates [this gene product] [SIGNOR; PMID 34199813]
RPS27A+UBE2J1 complex activates [this gene product] [SIGNOR; PMID 34199813]
RPS27A+UBE2J2 complex activates [this gene product] [SIGNOR; PMID 34199813]
RPS27A+UBE2K complex activates [this gene product] [SIGNOR; PMID 34199813]
RPS27A+UBE2L3 complex activates [this gene product] [SIGNOR; PMID 34199813]
RPS27A+UBE2L5 complex activates [this gene product] [SIGNOR; PMID 34199813]
RPS27A+UBE2L6 complex activates [this gene product] [SIGNOR; PMID 34199813]
RPS27A+UBE2M complex activates [this gene product] [SIGNOR; PMID 34199813]
RPS27A+UBE2N complex activates [this gene product] [SIGNOR; PMID 34199813]
RPS27A+UBE2NL complex activates [this gene product] [SIGNOR; PMID 34199813]
RPS27A+UBE2Q1 complex activates [this gene product] [SIGNOR; PMID 34199813]
RPS27A+UBE2Q2 complex activates [this gene product] [SIGNOR; PMID 34199813]
RPS27A+UBE2R2 complex activates [this gene product] [SIGNOR; PMID 34199813]
RPS27A+UBE2S complex activates [this gene product] [SIGNOR; PMID 34199813]
RPS27A+UBE2T complex activates [this gene product] [SIGNOR; PMID 34199813]
RPS27A+UBE2U complex activates [this gene product] [SIGNOR; PMID 34199813]
RPS27A+UBE2V1 complex activates [this gene product] [SIGNOR; PMID 34199813]
RPS27A+UBE2V2 complex activates [this gene product] [SIGNOR; PMID 34199813]
RPS27A+UBE2W complex activates [this gene product] [SIGNOR; PMID 34199813]
RPS27A+UBE2Z complex activates [this gene product] [SIGNOR; PMID 34199813]
UBA52+UBE2A complex activates [this gene product] [SIGNOR; PMID 34199813]
UBA52+UBE2B complex activates [this gene product] [SIGNOR; PMID 34199813]
UBA52+UBE2C complex activates [this gene product] [SIGNOR; PMID 34199813]
UBA52+UBE2D1 complex activates [this gene product] [SIGNOR; PMID 34199813]
UBA52+UBE2D2 complex activates [this gene product] [SIGNOR; PMID 34199813]
UBA52+UBE2D3 complex activates [this gene product] [SIGNOR; PMID 34199813]
UBA52+UBE2D4 complex activates [this gene product] [SIGNOR; PMID 34199813]
UBA52+UBE2E1 complex activates [this gene product] [SIGNOR; PMID 34199813]
UBA52+UBE2E2 complex activates [this gene product] [SIGNOR; PMID 34199813]
UBA52+UBE2E3 complex activates [this gene product] [SIGNOR; PMID 34199813]
UBA52+UBE2G1 complex activates [this gene product] [SIGNOR; PMID 34199813]
UBA52+UBE2G2 complex activates [this gene product] [SIGNOR; PMID 34199813]
UBA52+UBE2H complex activates [this gene product] [SIGNOR; PMID 34199813]
UBA52+UBE2I complex activates [this gene product] [SIGNOR; PMID 34199813]
UBA52+UBE2J1 complex activates [this gene product] [SIGNOR; PMID 34199813]
UBA52+UBE2J2 complex activates [this gene product] [SIGNOR; PMID 34199813]
UBA52+UBE2K complex activates [this gene product] [SIGNOR; PMID 34199813]
UBA52+UBE2L3 complex activates [this gene product] [SIGNOR; PMID 34199813]
UBA52+UBE2L5 complex activates [this gene product] [SIGNOR; PMID 34199813]
UBA52+UBE2L6 complex activates [this gene product] [SIGNOR; PMID 34199813]
UBA52+UBE2M complex activates [this gene product] [SIGNOR; PMID 34199813]
UBA52+UBE2N complex activates [this gene product] [SIGNOR; PMID 34199813]
UBA52+UBE2NL complex activates [this gene product] [SIGNOR; PMID 34199813]
UBA52+UBE2Q1 complex activates [this gene product] [SIGNOR; PMID 34199813]
UBA52+UBE2Q2 complex activates [this gene product] [SIGNOR; PMID 34199813]
UBA52+UBE2R2 complex activates [this gene product] [SIGNOR; PMID 34199813]
UBA52+UBE2S complex activates [this gene product] [SIGNOR; PMID 34199813]
UBA52+UBE2T complex activates [this gene product] [SIGNOR; PMID 34199813]
UBA52+UBE2U complex activates [this gene product] [SIGNOR; PMID 34199813]
UBA52+UBE2V1 complex activates [this gene product] [SIGNOR; PMID 34199813]
UBA52+UBE2V2 complex activates [this gene product] [SIGNOR; PMID 34199813]
UBA52+UBE2W complex activates [this gene product] [SIGNOR; PMID 34199813]
UBA52+UBE2Z complex activates [this gene product] [SIGNOR; PMID 34199813]
UBB+UBE2A complex activates [this gene product] [SIGNOR; PMID 34199813]
UBB+UBE2B complex activates [this gene product] [SIGNOR; PMID 34199813]
UBB+UBE2C complex activates [this gene product] [SIGNOR; PMID 34199813]
UBB+UBE2D1 complex activates [this gene product] [SIGNOR; PMID 34199813]
UBB+UBE2D2 complex activates [this gene product] [SIGNOR; PMID 34199813]
UBB+UBE2D3 complex activates [this gene product] [SIGNOR; PMID 34199813]
UBB+UBE2D4 complex activates [this gene product] [SIGNOR; PMID 34199813]
UBB+UBE2E1 complex activates [this gene product] [SIGNOR; PMID 34199813]
UBB+UBE2E2 complex activates [this gene product] [SIGNOR; PMID 34199813]
UBB+UBE2E3 complex activates [this gene product] [SIGNOR; PMID 34199813]
UBB+UBE2G1 complex activates [this gene product] [SIGNOR; PMID 34199813]
UBB+UBE2G2 complex activates [this gene product] [SIGNOR; PMID 34199813]
UBB+UBE2H complex activates [this gene product] [SIGNOR; PMID 34199813]
UBB+UBE2I complex activates [this gene product] [SIGNOR; PMID 34199813]
UBB+UBE2J1 complex activates [this gene product] [SIGNOR; PMID 34199813]
UBB+UBE2J2 complex activates [this gene product] [SIGNOR; PMID 34199813]
UBB+UBE2K complex activates [this gene product] [SIGNOR; PMID 34199813]
UBB+UBE2L3 complex activates [this gene product] [SIGNOR; PMID 34199813]
UBB+UBE2L5 complex activates [this gene product] [SIGNOR; PMID 34199813]
UBB+UBE2L6 complex activates [this gene product] [SIGNOR; PMID 34199813]
UBB+UBE2M complex activates [this gene product] [SIGNOR; PMID 34199813]
UBB+UBE2N complex activates [this gene product] [SIGNOR; PMID 34199813]
UBB+UBE2NL complex activates [this gene product] [SIGNOR; PMID 34199813]
UBB+UBE2Q1 complex activates [this gene product] [SIGNOR; PMID 34199813]
UBB+UBE2Q2 complex activates [this gene product] [SIGNOR; PMID 34199813]
UBB+UBE2R2 complex activates [this gene product] [SIGNOR; PMID 34199813]
UBB+UBE2S complex activates [this gene product] [SIGNOR; PMID 34199813]
UBB+UBE2T complex activates [this gene product] [SIGNOR; PMID 34199813]
UBB+UBE2U complex activates [this gene product] [SIGNOR; PMID 34199813]
UBB+UBE2V1 complex activates [this gene product] [SIGNOR; PMID 34199813]
UBB+UBE2V2 complex activates [this gene product] [SIGNOR; PMID 34199813]
UBB+UBE2W complex activates [this gene product] [SIGNOR; PMID 34199813]
UBB+UBE2Z complex activates [this gene product] [SIGNOR; PMID 34199813]
UBC+UBE2A complex activates [this gene product] [SIGNOR; PMID 34199813]
UBC+UBE2B complex activates [this gene product] [SIGNOR; PMID 34199813]
UBC+UBE2C complex activates [this gene product] [SIGNOR; PMID 34199813]
UBC+UBE2D1 complex activates [this gene product] [SIGNOR; PMID 34199813]
UBC+UBE2D2 complex activates [this gene product] [SIGNOR; PMID 34199813]
UBC+UBE2D3 complex activates [this gene product] [SIGNOR; PMID 34199813]
UBC+UBE2D4 complex activates [this gene product] [SIGNOR; PMID 34199813]
UBC+UBE2E1 complex activates [this gene product] [SIGNOR; PMID 34199813]
UBC+UBE2E2 complex activates [this gene product] [SIGNOR; PMID 34199813]
UBC+UBE2E3 complex activates [this gene product] [SIGNOR; PMID 34199813]
UBC+UBE2G1 complex activates [this gene product] [SIGNOR; PMID 34199813]
UBC+UBE2G2 complex activates [this gene product] [SIGNOR; PMID 34199813]
UBC+UBE2H complex activates [this gene product] [SIGNOR; PMID 34199813]
UBC+UBE2I complex activates [this gene product] [SIGNOR; PMID 34199813]
UBC+UBE2J1 complex activates [this gene product] [SIGNOR; PMID 34199813]
UBC+UBE2J2 complex activates [this gene product] [SIGNOR; PMID 34199813]
UBC+UBE2K complex activates [this gene product] [SIGNOR; PMID 34199813]
UBC+UBE2L3 complex activates [this gene product] [SIGNOR; PMID 34199813]
UBC+UBE2L5 complex activates [this gene product] [SIGNOR; PMID 34199813]
UBC+UBE2L6 complex activates [this gene product] [SIGNOR; PMID 34199813]
UBC+UBE2M complex activates [this gene product] [SIGNOR; PMID 34199813]
UBC+UBE2N complex activates [this gene product] [SIGNOR; PMID 34199813]
UBC+UBE2NL complex activates [this gene product] [SIGNOR; PMID 34199813]
UBC+UBE2Q1 complex activates [this gene product] [SIGNOR; PMID 34199813]
UBC+UBE2Q2 complex activates [this gene product] [SIGNOR; PMID 34199813]
UBC+UBE2R2 complex activates [this gene product] [SIGNOR; PMID 34199813]
UBC+UBE2S complex activates [this gene product] [SIGNOR; PMID 34199813]
UBC+UBE2T complex activates [this gene product] [SIGNOR; PMID 34199813]
UBC+UBE2U complex activates [this gene product] [SIGNOR; PMID 34199813]
UBC+UBE2V1 complex activates [this gene product] [SIGNOR; PMID 34199813]
UBC+UBE2V2 complex activates [this gene product] [SIGNOR; PMID 34199813]
UBC+UBE2W complex activates [this gene product] [SIGNOR; PMID 34199813]
UBC+UBE2Z complex activates [this gene product] [SIGNOR; PMID 34199813]
Signalling regulators without a cited paper, each activates [this gene product]: NOTCH1, NOTCH2, NOTCH3, NOTCH4 [Wang]
AR (Androgen receptor) regulates transcription of [this gene product] [HTRIdb; PMID 20610535]

Intercellular roles and location: intracellular, transmembrane
SignaLink pathways: Notch

Target: DTX4
Identifier: Q9Y2E6
Protein name: E3 ubiquitin-protein ligase DTX4